Relations of Homo sapiens KLF9 in Comparative Toxicogenomics Database, through Pathway Commons
Gene-to-gene relations here were derived automatically, often by joining two papers through a shared chemical. They need not mean that one gene acts on the other.

KLF9 has its expression controlled by AGT; INS [PMID 28628672]; NOG [PMID 27188386]; PIK3CA [PMID 20453058]; TGFB1 [PMID 30165855].
KLF9 is affected by 17beta-estradiol [PMID 17823450, 23397585, 30165855, 35192832]; 2,2',4,4'-Tetrabromodiphenyl ether [PMID 19095052]; 2,3,7,8-tetrachlorodibenzodioxine [PMID 18691609, 19933214, 21995607, 35172007]; 3,3',5-triiodo-L-thyronine [PMID 15507505, 23397585, 26096596, 29146198, 33681995, 35172007]; 3-isobutyl-1-methyl-7H-xanthine [PMID 28628672]; 3-methylcholanthrene [PMID 20348232, 23397585]; 5-aza-2'-deoxycytidine [PMID 23300844]; 6-propyl-2-thiouracil [PMID 23397585]; Arsenic Trioxide [PMID 15894607, 19128835, 27561292]; CGP 52608 [PMID 28238834]; Delta(9)-tetrahydrocannabinol [PMID 16597638, 17618662]; Enterolactone [PMID 19167446]; Manganese [PMID 17175027]; N-methyl-4-phenylpyridinium [PMID 24810058]; Resveratrol [PMID 19167446]; Selenium [PMID 19244175]; Silver [PMID 28959546]; Vitamin E [PMID 19244175]; aflatoxin B1 [PMID 27153756]; all-trans-retinoic acid [PMID 15498508, 15894607, 16788091]; allicin [PMID 27561292]; amitrole [PMID 23397585, 30047161, 34757178]; amphotericin B [PMID 28534445]; atrazine [PMID 22378314]; belinostat [PMID 27188386].
KLF9 is affected by benzo[a]pyrene [PMID 27901495, 32234424]; bexarotene [PMID 26096596]; bisphenol A [PMID 20170705, 22576693, 28628672, 30816183, 31601247, 32145629 and 1 more]; butan-1-ol [PMID 29432896]; cadmium dichloride [PMID 23397585, 33453195]; cisplatin [PMID 23300844]; copper(II) sulfate [PMID 19549813]; coumestrol [PMID 19167446]; crocidolite asbestos [PMID 29523930]; cyclosporin A [PMID 20106945, 25562108]; dexamethasone [PMID 28628672]; dimethoate [PMID 23397585]; dorsomorphin [PMID 27188386]; doxorubicin [PMID 29803840]; entinostat [PMID 26272509, 27188386]; hydrogen peroxide [PMID 18951874]; indometacin [PMID 28628672]; iodoacetic acid [PMID 23397585]; irinotecan [PMID 15956246]; lead(0) [PMID 28903495]; leflunomide [PMID 28988120]; manganese(II) chloride [PMID 17175027]; mercury dibromide [PMID 27188386]; methimazole [PMID 23397585]; methylmercury chloride [PMID 28001369].
KLF9 is affected by methylmercury compound [PMID 23397585]; niclosamide [PMID 36318118]; p-chloromercuribenzoic acid [PMID 26272509, 27188386]; paracetamol [PMID 21420995, 33387578]; perfluorooctane-1-sulfonic acid [PMID 27153767]; phenylmercury acetate [PMID 26272509, 27188386]; silicon dioxide [PMID 25895662]; sodium arsenite [PMID 34032870]; tamibarotene [PMID 15498508]; temozolomide [PMID 31758290]; tert-butyl hydroperoxide [PMID 15336504]; trichostatin A [PMID 24935251]; triclosan [PMID 30510588]; tunicamycin [PMID 22378314, 29453283]; urethane [PMID 28818685]; valproic acid [PMID 19101580, 23179753, 24383497, 24935251, 25064622, 25979313 and 4 more]; valsartan [PMID 19225232]; vorinostat [PMID 27188386].
KLF9 is in a complex with AHR; RORA.